Organism: Desulfovibrio magneticus RS-1
Source: RegPrecise 3
Regulator type: Transcription factor
Size: 6 genes in 3 operons
Method: comparative genomics reconstruction; positions are relative to the first gene's start codon

Regulated operons:
Operon dnaJ
  Site: CTGGAAA-(16)-CCTCAT at -206 (score 5.5)
  dnaJ (DMR_19970): Chaperone protein DnaJ
Operon clpP-clpX-lon
  Sites: CCTGAAG-(12)-CCGGAT at -135 (score 5.9); CCGGAAG-(11)-CCCGAT at -77 (score 5.2)
  clpP (DMR_28170): ATP-dependent Clp protease proteolytic subunit (EC 3.4.21.92)
  clpX (DMR_28160): ATP-dependent Clp protease, ATP-binding subunit ClpX
  lon (DMR_28150): ATP-dependent protease La (EC 3.4.21.53) Type I
Operon groES-groEL
  Site: CCGCAAG-(12)-GCCAAT at -55 (score 3.7)
  groES (DMR_02720): Heat shock protein 60 family co-chaperone GroES
  groEL (DMR_02710): Heat shock protein 60 family chaperone GroEL

Regulon: RpoH regulon
Biological process: Heat shock response
Effector: Heat shock
Regulator family: Sigma70
Regulator locus tag: DMR_21120
Regulog: RpoH - Desulfovibrionales
